Category: Psychosis, Involutional
Organism: Homo sapiens
Source: DisGeNet, disease

Members (19):
CAT, CRHR1, FKBP5, FREM3, GAD1, GAD2, GAL, GALR1, GALR2, GALR3, HTR2A, IL2, MPO, RELN, SLC6A4, SOD2, TAC1, TPH2, XDH